Caption: Long-term CEP treatment activates the KNG–NO signaling pathway in acupoints. The diagram illustrates our hypothesis that the sustained stimulation of an acupoint leads to the activation of KNG‒NO signals in vascular endothelial cells, which then causes vasodilation and propagation of KNG‒NO signals among the meridian. CEP, catgut embedding; KNG, kininogen; NO, nitric oxide.
Paper: Kininogen–Nitric Oxide Signaling at Nearby Nonexcited Acupoints after Long-Term Stimulation. Ting Wang, et al. JID Innov. 2021 Sep;1(3):100038. PMC8659396, F6
Pathway figure: Kininogen–Nitric Oxide Signaling at Nearby Nonexcited Acupoints after Long-Term Stimulation
